Left side:
- CMP-5'-(N-hydroxy-3-aminopropyl)phosphonate [CMP-5'-(N-hydroxy-3-aminopropyl)phosphonate(2−)]: CHEBI:229207; formula C12H20N4O11P2, charge -2; SMILES Nc1ccn([C@@H]2O[C@H](COP(=O)([O-])OP(=O)([O-])CCCNO)[C@@H](O)[C@H]2O)c(=O)n1
- acetyl-CoA [acetyl-CoA(4−)]: CHEBI:57288; formula C23H34N7O17P3S, charge -4; SMILES CC(=O)SCCNC(=O)CCNC(=O)[C@H](O)C(C)(C)COP(=O)([O-])OP(=O)([O-])OC[C@H]1O[C@@H](n2cnc3c(N)ncnc32)[C@H](O)[C@@H]1OP(=O)([O-])[O-]
Right side:
- CMP-5'-(N-acetyl-N-hydroxy-3-aminopropyl)phosphonate [CMP-5'-(N-acetyl-N-hydroxy-3-aminopropyl)phosphonate(2−)]: CHEBI:229208; formula C14H22N4O12P2, charge -2; SMILES CC(=O)N(O)CCCP(=O)([O-])OP(=O)([O-])OC[C@H]1O[C@@H](n2ccc(N)nc2=O)[C@H](O)[C@@H]1O
- CoA [coenzyme A(4−)]: CHEBI:57287; formula C21H32N7O16P3S, charge -4; SMILES CC(C)(COP(=O)([O-])OP(=O)([O-])OC[C@H]1O[C@@H](n2cnc3c(N)ncnc32)[C@H](O)[C@@H]1OP(=O)([O-])[O-])[C@@H](O)C(=O)NCCC(=O)NCCS
Reaction SMILES (left to right): NC1=NC(=O)N([C@@H]2O[C@H](COP(=O)([O-])OP(=O)([O-])CCCNO)[C@@H](O)[C@H]2O)C=C1.CC(=O)SCCNC(=O)CCNC(=O)[C@H](O)C(C)(C)COP(=O)([O-])OP(=O)([O-])OC[C@H]1O[C@@H](N2C=NC3=C2N=CN=C3N)[C@H](O)[C@@H]1OP(=O)([O-])[O-]>>CC(=O)N(O)CCCP(=O)([O-])OP(=O)([O-])OC[C@H]1O[C@@H](N2C=CC(N)=NC2=O)[C@H](O)[C@@H]1O.CC(C)(COP(=O)([O-])OP(=O)([O-])OC[C@H]1O[C@@H](N2C=NC3=C2N=CN=C3N)[C@H](O)[C@@H]1OP(=O)([O-])[O-])[C@@H](O)C(=O)NCCC(=O)NCCS
Status: approved, chemically balanced.

Enzymes curated in Swiss-Prot (1 proteins, 1 organisms):
- Streptomyces rubellomurinus (strain ATCC 31215): frbF, CMP-5'-(N-hydroxy-3-aminopropyl)phosphonate acetyltransferase (Q0ZQ43; physiological direction left-to-right; experimental; PMID:20142041, PMID:21865168)

Literature: PMID:21865168, PMID:20142041

These participants make up RHEA:78495: CMP-5'-(N-hydroxy-3-aminopropyl)phosphonate + acetyl-CoA = CMP-5'-(N-acetyl-N-hydroxy-3-aminopropyl)phosphonate + CoA
Cross-references: MetaCyc RXN-15080
